EPGN signalling
Organism: Homo sapiens
Source: CellChatDB v2

Ligand -> receptor pairs (+ joins subunits):
1. EPGN -> EGFR (cell-cell contact; PMID 27298358)

Ligand-side genes: EPGN (Epigen)
Receptor genes: EGFR (Epidermal growth factor receptor)